# Factor VIIIa-IXa
Type: complex
Organism: Homo sapiens
Identifier: SIGNOR-C320
Members: F8, F9

Curated causal relations that act on it:
F8 (Coagulation factor VIII) is a component of Factor VIIIa-IXa (complex).
  Evidence (PMID 25769543; Mus musculus, blood plasma): The present data point to key roles of FVIII and FIX in FX activation at the site of a platelet thrombus by supporting: (i) thrombin generation, (ii) thrombus growth and platelet phosphatidylserine exposure, and (iii) fibrin formation at the platelet surface. The likely mechanism is that tenase activity via FVIIIa and FIXa, which is confined to the sites of platelet thrombi, generates FXa that directly catalyzes the conversion of prothrombin into thrombin.

F9 (Coagulation factor IX) is a component of Factor VIIIa-IXa (complex).
  Evidence (PMID 25769543; Mus musculus, blood plasma): The present data point to key roles of FVIII and FIX in FX activation at the site of a platelet thrombus by supporting: (i) thrombin generation, (ii) thrombus growth and platelet phosphatidylserine exposure, and (iii) fibrin formation at the platelet surface. The likely mechanism is that tenase activity via FVIIIa and FIXa, which is confined to the sites of platelet thrombi, generates FXa that directly catalyzes the conversion of prothrombin into thrombin.